NAD salvage pathway V (PNC V cycle)
Organism: Saccharomyces cerevisiae S288C
Type: Gene Ontology causal activity model
Gene products: NMA1, NMA2, NPT1, PNC1, QNS1, SIR2

Activities:
1. histone deacetylase activity, NAD-dependent, enabled by SIR2 [GO_REF:0000123]
   water + NAD(1-) + chemical entity => nicotinamide + Histone-L-lysine + 2''-O-acetyl-ADP-D-ribose(2-) [GO_REF:0000123]
   occurs in: cytosol [GO_REF:0000123]
   part of: NAD+ biosynthetic process via the salvage pathway [GO_REF:0000123]

2. nicotinamidase activity, enabled by PNC1 [GO_REF:0000123]
   water + nicotinamide => ammonium + nicotinate [GO_REF:0000123]
   occurs in: cytosol [GO_REF:0000123]
   part of: NAD+ biosynthetic process via the salvage pathway [GO_REF:0000123]

3. nicotinate phosphoribosyltransferase activity, enabled by NPT1 [GO_REF:0000123]
   water + ATP(4-) + nicotinate + 5-O-phosphonato-alpha-D-ribofuranosyl diphosphate(5-) => diphosphoric acid + hydrogenphosphate + ADP(3-) + nicotinate D-ribonucleotide(2-) [GO_REF:0000123]
   occurs in: cytosol [GO_REF:0000123]
   part of: NAD+ biosynthetic process via the salvage pathway [GO_REF:0000123]

4. nicotinate-nucleotide adenylyltransferase activity, enabled by NMA2 [GO_REF:0000123]
   nicotinate D-ribonucleotide(2-) + hydron + ATP(4-) => deamido-NAD(2-) + diphosphoric acid [GO_REF:0000123]
   occurs in: cytosol [GO_REF:0000123]
   part of: NAD+ biosynthetic process via the salvage pathway [GO_REF:0000123]

5. nicotinate-nucleotide adenylyltransferase activity, enabled by NMA1 [GO_REF:0000123]
   hydron + ATP(4-) + nicotinate D-ribonucleotide(2-) => diphosphoric acid + deamido-NAD(2-) [GO_REF:0000123]
   occurs in: cytosol [GO_REF:0000123]
   part of: NAD+ biosynthetic process via the salvage pathway [GO_REF:0000123]

6. NAD+ synthase (glutamine-hydrolyzing) activity, enabled by QNS1 [GO_REF:0000123]
   water + ATP(4-) + L-glutamine zwitterion + deamido-NAD(2-) => hydron + diphosphoric acid + L-glutamate(1-) + adenosine 5'-monophosphate(2-) + NAD(1-) [GO_REF:0000123]
   occurs in: cytosol [GO_REF:0000123]
   part of: NAD+ biosynthetic process via the salvage pathway [GO_REF:0000123]